Organism: Aeromonas salmonicida (strain A449)

Regulator: Arginine repressor, gene argR (ASA_0654), UniProt A4SIU5
  Location: Cytoplasm
  Function: Regulates arginine biosynthesis genes.

Sub-pathway: L-arginine from L-ornithine and carbamoyl phosphate
Step 1 of 3: Ornithine carbamoyltransferase, gene argF (ASA_0224), UniProt A4SHP4, EC 2.1.3.3
  carbamoyl phosphate + L-ornithine = L-citrulline + phosphate + H(+) [RHEA:19513]
  Location: Cytoplasm
  Function: Reversibly catalyzes the transfer of the carbamoyl group from carbamoyl phosphate (CP) to the N(epsilon) atom of ornithine (ORN) to produce L-citrulline.
  Evidence for the pathway: by sequence model
Step 2 of 3: Argininosuccinate synthase, gene argG (ASA_0581), UniProt A4SIM5, EC 6.3.4.5
  L-citrulline + L-aspartate + ATP = 2-(N(omega)-L-arginino)succinate + AMP + diphosphate + H(+) [RHEA:10932]
  Location: Cytoplasm
  Evidence for the pathway: by sequence model
Step 3 of 3: Argininosuccinate lyase, gene argH (ASA_0582), UniProt A4SIM6, EC 4.3.2.1
  2-(N(omega)-L-arginino)succinate = fumarate + L-arginine [RHEA:24020]
  Location: Cytoplasm
  Evidence for the pathway: by sequence model

Sub-pathway: N(2)-acetyl-L-ornithine from L-glutamate
Step 1 of 4: Amino-acid acetyltransferase, gene argA (ASA_2577), UniProt A4SNY1, EC 2.3.1.1
  L-glutamate + acetyl-CoA = N-acetyl-L-glutamate + CoA + H(+) [RHEA:24292]
  Location: Cytoplasm
  Evidence for the pathway: by sequence model
Step 2 of 4: Acetylglutamate kinase, gene argB (ASA_0579), UniProt A4SIM3, EC 2.7.2.8
  N-acetyl-L-glutamate + ATP = N-acetyl-L-glutamyl 5-phosphate + ADP [RHEA:14629]
  Location: Cytoplasm
  Function: Catalyzes the ATP-dependent phosphorylation of N-acetyl-L-glutamate.
  Evidence for the pathway: by sequence model
Step 3 of 4: N-acetyl-gamma-glutamyl-phosphate reductase, gene argC (ASA_0578), UniProt A4SIM2, EC 1.2.1.38
  N-acetyl-L-glutamate 5-semialdehyde + phosphate + NADP(+) = N-acetyl-L-glutamyl 5-phosphate + NADPH + H(+) [RHEA:21588]
  Location: Cytoplasm
  Function: Catalyzes the NADPH-dependent reduction of N-acetyl-5-glutamyl phosphate to yield N-acetyl-L-glutamate 5-semialdehyde.
  Evidence for the pathway: by sequence model

Pathway: L-arginine biosynthesis (amino-acid biosynthesis) in Aeromonas salmonicida (strain A449).
